RHEA:66744: N-acetyl-L-aspartate(in) + ATP + H2O = N-acetyl-L-aspartate(out) + ADP + phosphate + H(+)

Left side:
- N-acetyl-L-aspartate [N-acetyl-L-aspartate(2−)] (inside): CHEBI:16953; formula C6H7NO5, charge -2; SMILES CC(=O)N[C@@H](CC(=O)[O-])C(=O)[O-]
- ATP [ATP(4−)]: CHEBI:30616; formula C10H12N5O13P3, charge -4; SMILES Nc1ncnc2c1ncn2[C@@H]1O[C@H](COP(=O)([O-])OP(=O)([O-])OP(=O)([O-])[O-])[C@@H](O)[C@H]1O
- H2O [water]: CHEBI:15377; formula H2O, charge 0; SMILES O
Right side:
- N-acetyl-L-aspartate [N-acetyl-L-aspartate(2−)] (outside): CHEBI:16953; formula C6H7NO5, charge -2; SMILES CC(=O)N[C@@H](CC(=O)[O-])C(=O)[O-]
- ADP [ADP(3−)]: CHEBI:456216; formula C10H12N5O10P2, charge -3; SMILES Nc1ncnc2c1ncn2[C@@H]1O[C@H](COP(=O)([O-])OP(=O)([O-])[O-])[C@@H](O)[C@H]1O
- phosphate [hydrogenphosphate]: CHEBI:43474; formula HO4P, charge -2; SMILES O=P([O-])([O-])O
- H(+) [hydron]: CHEBI:15378; formula H, charge 1; SMILES [H+]
Reaction SMILES (left to right): CC(=O)N[C@@H](CC(=O)[O-])C(=O)[O-].NC1=NC=NC2=C1N=CN2[C@@H]1O[C@H](COP(=O)([O-])OP(=O)([O-])OP(=O)([O-])[O-])[C@@H](O)[C@H]1O.[H]O[H]>>CC(=O)N[C@@H](CC(=O)[O-])C(=O)[O-].NC1=NC=NC2=C1N=CN2[C@@H]1O[C@H](COP(=O)([O-])OP(=O)([O-])[O-])[C@@H](O)[C@H]1O.O=P([O-])([O-])O.[H+]
Status: approved, transport across a membrane, chemically balanced.

Enzymes curated in Swiss-Prot (3 proteins, 3 organisms):
- Homo sapiens (Human): ABCC5, ATP-binding cassette sub-family C member 5 (O15440; physiological direction left-to-right; experimental; PMID:26515061)
- Mus musculus (Mouse): Abcc5, ATP-binding cassette sub-family C member 5 (Q9R1X5; physiological direction left-to-right; by similarity)
- Rattus norvegicus (Rat): Abcc5, ATP-binding cassette sub-family C member 5 (Q9QYM0; physiological direction left-to-right; by similarity)

Literature: PMID:26515061
